MNXR193224: molybdenum cofactor cytidylyltransferase

Reaction: CTP (MNXM1103718) + MoO3-molybdopterin cofactor (MNXM1105095) + H(+) (MNXM1) = cytidylyl molybdenum cofactor (trioxo) (MNXM1132369) + diphosphate (MNXM11)
Mass and charge balanced.
Compounds:
- CTP (MNXM1103718; chebi:37563), C9H12N3O14P3, charge -4, SMILES NC1=NC(=O)N([C@@H]2O[C@H](COP(=O)([O-])OP(=O)([O-])OP(=O)([O-])[O-])[C@@H](O)[C@H]2O)C=C1
- MoO3-molybdopterin cofactor (MNXM1105095; metacycM:CPD-15870), C10H10MoN5O9PS2, charge -3, SMILES NC1=NC2=C(N[C@H]3C4=C(S[Mo](=O)(=O)([O-])S4)[C@@H](COP(=O)([O-])[O-])O[C@H]3N2)C(=O)N1
- H(+) (MNXM1; mnx:PROTON), H, charge 1, SMILES [H+]
- cytidylyl molybdenum cofactor (trioxo) (MNXM1132369; metacycM:CPD-23445), C19H22MoN8O16P2S2, charge -3, SMILES NC1=NC(=O)N([C@@H]2O[C@H](COP(=O)([O-])OP(=O)([O-])OC[C@H]3O[C@H]4NC5=C(N[C@H]4C4=C3S[Mo](=O)(=O)([O-])S4)C(=O)NC(N)=N5)[C@@H](O)[C@H]2O)C=C1
- diphosphate (MNXM11; chebi:33019), HO7P2, charge -3, SMILES [H]OP(=O)([O-])OP(=O)([O-])[O-]
EC numbers: 2.7.7.76 (molybdenum cofactor cytidylyltransferase)

The same reaction in each source database:
- MetaCyc RXN-21564: MoO3-molybdopterin cofactor + CTP + H+ => cytidylyl molybdenum cofactor (trioxo) + diphosphate
